OR2T3 (olfactory receptor, family 2, subfamily T, member 3)
Signalling relations curated in SPIKE. Organism: Homo sapiens.

Member of: Olfactory receptors-F2 (family)